# (R)-2-hydroxyacyl-CoA dehydratase activating ATPase
EC 5.6.1.9
Class: Isomerases > Isomerases altering macromolecular conformation > Enzymes altering polypeptide conformation or assembly
Systematic name: reduced flavodoxin:(R)-2-hydroxyacyl-CoA dehydratase electron transferase (ATP-hydrolyzing)
Also called: archerase; (R)-2-hydroxyacyl-CoA dehydratase activator; (R)-2-hydroxyacyl-CoA dehydratase activase; fldI (gene name); hgdC (gene name); hadI (gene name); lcdC (gene name)

[Reaction]
  2 ATP + a reduced flavodoxin + an inactive (R)-2-hydroxyacyl-CoA dehydratase + 2 H2O = 2 ADP + 2 phosphate + a flavodoxin semiquinone + an active (R)-2-hydroxyacyl-CoA dehydratase

[Substrates]
  ATP; reduced flavodoxin; inactive (R)-2-hydroxyacyl-CoA dehydratase; H2O

[Products]
  ADP; phosphate; flavodoxin semiquinone; active (R)-2-hydroxyacyl-CoA dehydratase

[Comment]
  Members of the (R)-2-hydroxyacyl-CoA dehydratase family (including EC 4.2.1.54, lactoyl-CoA dehydratase, EC 4.2.1.157, (R)-2-hydroxyisocaproyl-CoA dehydratase, EC 4.2.1.167, (R)-2-hydroxyglutaryl-CoA dehydratase and EC 4.2.1.175, (R)-3-(aryl)lactoyl-CoA dehydratase) are two-component systems composed of an activator component and a dehydratase component. The activator is an extremely oxygen-sensitive homodimer with one [4Fe-4S] cluster bound at the dimer interface. Before it can catalyse the dehydration reaction, the dehydratase requires one high-energy electron that is used to transiently reduce the electrophilic thiol ester carbonyl to a nucleophilic ketyl radical anion, facilitating the elimination of the hydroxyl group. The activator, which has been named archerase because its open position resembles an archer shooting arrows, binds two ADP molecules. Upon the reduction of its [4Fe-4S] cluster by a single electron, delivered by a dedicated flavodoxin or a clostridial ferredoxin, the two ADP molecules exchange for two ATP molecules, resulting in a large conformational change. The change allows the activator to bind to the dehydratase component and transfer the electron to it, activating it. During this event the two ATP molecules are hydrolysed and the activator returns to its resting state. Since the electron is regenerated at the end of each reaction cycle of the dehydratase, the activation is required only once, before the first reaction takes place.

[Orthologs]
  (R)-2-hydroxyacyl-CoA dehydratese activating ATPase (hgdC, fldI, K23876)

[History]
  EC 5.6.1.9 created 2019

[References]
  Bendrat K et al. Identification of the gene encoding the activator of (R)-2-hydroxyglutaryl-CoA dehydratase from Acidaminococcus fermentans by gene expression in Escherichia coli. FEBS Lett 329:329-31 (1993) PMID:8365476
  Muller U and Buckel W. Activation of (R)-2-hydroxyglutaryl-CoA dehydratase from Acidaminococcus fermentans. Eur J Biochem 230:698-704 (1995) PMID:7607244
  Locher KP et al. Crystal structure of the Acidaminococcus fermentans 2-hydroxyglutaryl-CoA dehydratase component A. J Mol Biol 307:297-308 (2001) PMID:11243821
  Dickert S et al. Molecular characterization of phenyllactate dehydratase and its initiator from Clostridium sporogenes. Mol Microbiol 44:49-60 (2002) PMID:11967068
  Thamer W et al. A two [4Fe-4S]-cluster-containing ferredoxin as an alternative electron donor for 2-hydroxyglutaryl-CoA dehydratase from Acidaminococcus fermentans. Arch Microbiol 179:197-204 (2003) PMID:12610725
  Kim J et al. Dehydration of (R)-2-hydroxyacyl-CoA to enoyl-CoA in the fermentation of alpha-amino acids by anaerobic bacteria. FEMS Microbiol Rev 28:455-68 (2004) PMID:15374661
  Kim J et al. 2-Hydroxyisocaproyl-CoA dehydratase and its activator from Clostridium difficile. FEBS J 272:550-61 (2005) PMID:15654892
  Kim J et al. An allylic ketyl radical intermediate in clostridial amino-acid fermentation. Nature 452:239-42 (2008) PMID:18337824
  Knauer SH et al. On the ATP-dependent activation of the radical enzyme (R)-2-hydroxyisocaproyl-CoA dehydratase. Biochemistry 51:6609-22 (2012) PMID:22827463
